CTRL: innate immunity interactions
Curated in InnateDB. Organism: Homo sapiens.

- CTRL interacts with EGR1 (physical association; CTRL dna). chromatin immunoprecipitation assay, prostate cancer cell line, PMID 19032775